CAZyme families that share one substrate:

GH27 (EC 3.2.1.22)
GH31 (EC 3.2.1.-)
GH31 (EC 3.2.1.22)
GH36 (EC 3.2.1.22)
GH36 (EC 3.2.1.-)
GH36 (EC 3.2.1.-)
GH57 (EC 3.2.1.22)
GH95 (EC 3.2.1.-)

The entry described above is CAZyme families acting on alpha-galactan.